Dpagt1 (MGI:MGI:1196396)
GO-CAM causal activity model. Organism: Mus musculus.

Annotated activities:
- Dpagt1 has UDP-N-acetylglucosamine-dolichyl-phosphate N-acetylglucosaminephosphotransferase activity [PMID 1323278]
- Dpagt1 has UDP-N-acetylglucosamine-lysosomal-enzyme N-acetylglucosaminephosphotransferase activity [PMID 1323278]
- Dpagt1 acts causally upstream of or within dolichol-linked oligosaccharide biosynthetic process [PMID 10536042]
Other statements:
- Dpagt1 (located in endoplasmic reticulum membrane) [PMID 1323278]